Organism: Methanosphaera stadtmanae (strain ATCC 43021 / DSM 3091 / JCM 11832 / MCB-3)

Sub-pathway: L-tryptophan from chorismate
Step 2 of 5: Anthranilate phosphoribosyltransferase, gene trpD (Msp_1076), UniProt Q2NFE4, EC 2.4.2.18
  N-(5-phospho-beta-D-ribosyl)anthranilate + diphosphate = 5-phospho-alpha-D-ribose 1-diphosphate + anthranilate [RHEA:11768]
  Cofactors: Mg(2+)
  Function: Catalyzes the transfer of the phosphoribosyl group of 5-phosphorylribose-1-pyrophosphate (PRPP) to anthranilate to yield N-(5'-phosphoribosyl)-anthranilate (PRA).
  Evidence for the pathway: by sequence model

Pathway: L-tryptophan biosynthesis (amino-acid biosynthesis) in Methanosphaera stadtmanae (strain ATCC 43021 / DSM 3091 / JCM 11832 / MCB-3).
